Organism: Staphylococcus epidermidis (strain ATCC 35984 / DSM 28319 / BCRC 17069 / CCUG 31568 / BM 3577 / RP62A)

Sub-pathway: glutaryl-CoA from L-lysine
Step 6 of 6: Dihydrolipoyllysine-residue succinyltransferase component of 2-oxoglutarate dehydrogenase complex, gene odhB (SERP0985), UniProt Q5HPC7, EC 2.3.1.61
  N(6)-[(R)-dihydrolipoyl]-L-lysyl-[protein] + succinyl-CoA = N(6)-[(R)-S(8)-succinyldihydrolipoyl]-L-lysyl-[protein] + CoA [RHEA:15213]
  Cofactors: (R)-lipoate
  Function: E2 component of the 2-oxoglutarate dehydrogenase (OGDH) complex which catalyzes the second step in the conversion of 2-oxoglutarate to succinyl-CoA and CO(2).

Pathway: L-lysine degradation via saccharopine pathway (amino-acid degradation) in Staphylococcus epidermidis (strain ATCC 35984 / DSM 28319 / BCRC 17069 / CCUG 31568 / BM 3577 / RP62A).
